A drug group

The drug group described above: Undecylenic acid
KEGG drug group DG00373

Members:
* D02159  Undecylenic acid (JAN/USP)
* D01124  Zinc undecylenate (JAN/USP)
* D03315  Calcium undecylenate (USP)
* D08894  Copper undecylenate (USAN)

Comment:
* ATC code: D01AE04
